HSPA1A
Organism: Homo sapiens
Protein name: Heat shock 70 kDa protein 1A

Receptors in cell-cell communication lists:
- TLR4 (Toll-like receptor 4): listed by CellTalkDB, ConnectomeDB2025, LIANA consensus, LRdb, OmniPath ligrecextra, iTALK; PMID 22528050
- GRIN2D (Glutamate receptor ionotropic, NMDA 2D): listed by CellTalkDB, LIANA consensus, LRdb, OmniPath ligrecextra, iTALK; PMID 32196115, 10862698
- LRP1 (Prolow-density lipoprotein receptor-related protein 1): listed by ConnectomeDB2025; inferred from the human pair; PMID 11290339
- TLR2 (Toll-like receptor 2): listed by ConnectomeDB2025; PMID 22528050